# Metergoline Predicted Metabolism Pathway (SMP0174816, PW176498)

Organism: Homo sapiens
Category: Metabolic

## Proteins
Cytochrome P450 3A4 (CYP3A4, P08684)

## Compounds and other labels in the diagram
Liver

## Summary
Metabolites of Metergoline are predicted with biotransformer.

## References
PMID 35536252, PMID 11181494, PMID 3460094, PMID 3267210